Histidine transport ATP-binding protein hisP (hisP, b2306, UniProt P07109)

Organism: Escherichia coli K-12 MG1655
EC: 7.4.2.1
Location: Cell inner membrane; Peripheral membrane protein
General function: Involved in nucleotide binding
Specific function: Part of the binding-protein-dependent transport system for histidine. Probably responsible for energy coupling to the transport system

Reactions
ADP + Phosphate + 4 Hydrogen ion + Heme + Nickel(2+) + Iron chelate + Taurine + Molybdate + Magnesium + Fe3+ + Potassium + Polyamine + vitamin B12 + Sulfate + glycerol-3-phosphate + Phosphonate + D-Maltose <=> Adenosine triphosphate + 3 Hydrogen ion + Water (R00086; PMID 21988831)
L-Histidine + Adenosine triphosphate + Water => Adenosine diphosphate + Phosphate + Hydrogen ion + L-Histidine + ADP
L-Lysine + Adenosine triphosphate + Water => Adenosine diphosphate + Phosphate + Hydrogen ion + L-Lysine + ADP

Metabolites
Adenosine triphosphate; ADP; Hydrogen ion; L-Arginine; L-Histidine; L-Lysine; Ornithine; Phosphate; Water

Gene Ontology
Function: adenyl nucleotide binding; adenyl ribonucleotide binding; ATP binding; ATPase activity; binding; catalytic activity; hydrolase activity; hydrolase activity, acting on acid anhydrides; hydrolase activity, acting on acid anhydrides, in phosphorus-containing anhydrides; nucleoside binding; nucleoside-triphosphatase activity; nucleotide binding; purine nucleoside binding; pyrophosphatase activity

References
PMID 9278503, PMID 16738553, PMID 3313284, PMID 2246240, PMID 9205837